Ligand: OSMR
Organism: Homo sapiens
Protein name: Oncostatin-M-specific receptor subunit beta

Receptors in cell-cell communication lists:
1. EGFR (Epidermal growth factor receptor): listed by Cellinker (via LIANA)